Reaction catalysed:
- salicylate + ATP + CoA = 2-hydroxybenzoyl-CoA + AMP + diphosphate
Rhea reactions: salicylate + ATP + CoA = 2-hydroxybenzoyl-CoA + AMP + diphosphate (RHEA:61668)

Swiss-Prot proteins (1 in 1 organisms):
- Streptomyces sp: sdgA (Q7X279)

This is EC 6.2.1.65, salicylate--CoA ligase.
Class: Ligases (EC 6.-.-.-) > Forming carbon-sulfur bonds (EC 6.2.-.-) > Acid--thiol ligases (EC 6.2.1.-)
Comments:
- The enzyme, characterized from the bacteria Thauera aromatica and Streptomyces sp. WA46, participates in a salicylate degradation pathway.
- It activates salicylate by its adenylation to (2-hydroxybenzoyl)adenylate, followed by the transfer of the activated compound to coenzyme A.
